Automatic matches of the figure's words to Homo sapiens gene names (unchecked): SMS, MT-CO1, ALOX5, LTA4H, AKR1C3

Caption: (a) Mechanism diagram of XSBO against AD (drawn by Figdraw 2.0, ID:STYPT9f28d); (b) Metabolic pathways for inflammatory mediators
Paper: Study on the mechanism of Xanthoceras sorbifolia Bunge oil in the treatment of Alzheimer’s disease by an integrated “network pharmacology-metabolomics” strategy. Lijing Du, et al. Ann Med. 2025 May 8;57(1). PMC12064105, F7
Pathway figure: Mechanism diagram of XSBO against AD (drawn by Figdraw 2
